GK (Homo sapiens): relations recorded in HumanCyc
Pathway Commons derived these pairs by rule from the database's reactions. Any PMIDs belong to those reactions, and may not test the pair.

GK catalyses a step that follows the step catalysed by ABHD12 [PMID 9719371, 15845384, 21418147, 22969151]; ABHD6 [PMID 9719371, 15845384, 21418147, 22969151]; CRLS1 [PMID 9719371, 16678169]; LIPE [PMID 8812477, 9719371]; MGLL [PMID 1249056, 3955067, 7295321, 9495531, 9719371, 11470505 and 7 more].
GK catalyses a step that precedes the step catalysed by GPAM [PMID 9719371, 15845384, 18238778, 18718904, 19336658]; GPAT2 [PMID 9719371, 15845384, 18238778, 18718904, 19336658]; GPAT3 [PMID 9719371]; GPAT4 [PMID 9719371, 15845384, 17170135, 18238778, 18718904]; PGS1 [PMID 9719371, 10799718].